Candidate Homo sapiens genes, from OCR of the figure and alias matching: HPSE, FNDC5, TNF, FCGR3B, FCGR3A, NCAM1

Caption: Mechanisms underlying the effects of exercise on gut microbiota. Effects of exercise on the intestine (1) Direct pathway: exercise induces changes in gut microbiota through changes in intestinal temperature, blood supply, inflammation and mechanical stress stimulation; (2) Indirect pathway: exercise affects intestinal flora by activating the central nervous system, promoting the release of muscle factors, changing the systemic and local inflammatory state, and the number of immune cells. Remarks: HPA: hypothalamic–pituitary–adrenal axis, T-cell: T lymphocyte, NK cells: natural killer cells
Paper: Advancements of physical exercise and intestinal microbiota and their potential mechanisms. Rendong Li, et al. Front Microbiol. 2025;16(NA). PMC12326746, F1
Pathway figure: Mechanisms underlying the effects of exercise on gut microbiota
